Cannabisin G
KEGG compound C17911

[Properties]
- Formula: C36H36N2O8
- Exact mass: 624.2472
- Mol weight: 624.6796

[Cross-references]
- PubChem: 163311897
